A biochemical reaction

[Equation]
(S)-2-Hydroxypropylphosphonate + Hydrogen peroxide <=> Fosfomycin + 2 H2O

[Compounds]
- H2O (C00001, H2O)
- Hydrogen peroxide (C00027, H2O2)
- (S)-2-Hydroxypropylphosphonate (C06452, C3H9O4P)
- Fosfomycin (C06454, C3H7O4P)

[Substrate-product pairs]
- (S)-2-Hydroxypropylphosphonate / Fosfomycin (RC01298)

[Pathways]
- Biosynthesis of various antibiotics (map00998)
- Metabolic pathways (map01100)
- Biosynthesis of secondary metabolites (map01110)

[Modules]
- Fosfomycin biosynthesis, phosphoenolpyruvate => fosfomycin (M00903)

Name of this reaction: (S)-2-hydroxypropylphosphonate,NADH:oxygen epoxidase
KEGG reaction R08863

[Enzymes]
- 1.14.19.8 pentalenolactone synthase (EC 1.11.1.23)

[Orthologs]
- (S)-2-hydroxypropylphosphonic acid epoxidase (fom4, K12903)
- (S)-2-hydroxypropylphosphonic acid epoxidase (hppE, K22392)

[Cross-references]
- RHEA: 10811
